Pomerening2005- Model of the Xenopus Cdc2/APC System (BioModels MODEL2005150001)

The cell-cycle oscillator includes an essential negative-feedback loop: Cdc2 activates the anaphase-promoting complex (APC), which leads to cyclin destruction and Cdc2 inactivation. Under some circumstances, a negative-feedback loop is sufficient to generate sustained oscillations. However, the Cdc2/APC system also includes positive-feedback loops, whose functional importance we now assess. We show that short-circuiting positive feedback makes the oscillations in Cdc2 activity faster, less temporally abrupt, and damped. This compromises the activation of cyclin destruction and interferes with mitotic exit and DNA replication. This work demonstrates a systems-level role for positive-feedback loops in the embryonic cell cycle and provides an example of how oscillations can emerge out of combinations of subcircuits whose individual behaviors are not oscillatory. This work also underscores the fundamental similarity of cell-cycle oscillations in embryos to repetitive action potentials in pacemaker neurons, with both systems relying on a combination of negative and positive-feedback loops.
Publication: Systems-level dissection of the cell-cycle oscillator: bypassing positive feedback produces damped oscillations. | Pomerening JR, Kim SY, Ferrell JE Jr | Cell , 8/ 2005 , Volume 122 , Issue 4 , pages: 565-578 , PubMed ID: 16122424 | Department of Molecular Pharmacology, Stanford University School of Medicine, Stanford, California 94305, USA. [e-mail removed] | The cell-cycle oscillator includes an essential negative-feedback loop: Cdc2 activates the anaphase-promoting complex (APC), which leads to cyclin destruction and Cdc2 inactivation. Under some circumstances, a negative-feedback loop is sufficient to generate sustained oscillations. However, the Cdc2/APC system also includes positive-feedback loops, whose functional importance we now assess. We show that short-circuiting positive feedback makes the oscillations in Cdc2 activity faster, less temporally abrupt, and damped. This compromises the activation of cyclin destruction and interferes with mitotic exit and DNA replication. This work demonstrates a systems-level role for positive-feedback loops in the embryonic cell cycle and provides an example of how oscillations can emerge out of combinations of subcircuits whose individual behaviors are not oscillatory. This work also underscores the fundamental similarity of cell-cycle oscillations in embryos to repetitive action potentials in pacemaker neurons, with both systems relying on a combination of negative and positive-feedback loops.

Format: SBML (L2V4)

Annotations: isDescribedBy (1 statement); PubMed 16122424; hasTaxon (1 statement); Taxonomy Xenopus laevis; hasProperty (3 statements); Mathematical Modelling Ontology Ordinary differential equation model; NCIt Cyclin; Gene Ontology cell cycle